iCN718: DSER transport
Organism: Acinetobacter baumannii AYE
1 reaction.

- H+ [extracellular space] + D-Serine [extracellular space] => H+ [cytosol] + D-Serine [cytosol]. D-serine transport via proton symport, no gene assigned.